# 6-phosphofructokinase, M2L2 heterotetramer
Organism: Mus musculus
Complex Portal accession: CPX-2056
Also called: PFK-M2L2; 6-phosphofructokinase; phosphofructokinase; phosphohexokinase; 6PF-1-K; Pfk-1; PFK
Assembly: Heterotetramer

Catalyzes the phosphorylation of fructose 6-phosphate to fructose 1,6-bisphosphate in the presence of MgATP, the first irreversible step for glycolysis. Present in the erythrocyte.

Gene Ontology: 6-phosphofructokinase complex (GO:0005945); 6-phosphofructokinase activity (GO:0003872); glycolysis (GO:0006096)

Components:
1. Pfkl (ATP-dependent 6-phosphofructokinase, liver type, UniProt P12382), 2 copies
2. Pfkm (ATP-dependent 6-phosphofructokinase, muscle type, UniProt P47857), 2 copies

EC: 2.7.1.11
Evidence: biological system reconstruction evidence based on orthology evidence used in manual assertion (ECO:0005544)
References: PMID 11949936